# CST3
Organism: Homo sapiens
Protein name: Cystatin-C

Receptors in cell-cell communication lists:
- LRP2 (Low-density lipoprotein receptor-related protein 2): listed by ConnectomeDB2025; inferred from the human pair; PMID 17462596